S-adenosyl-L-methionine biosynthesis in Petunia hybrida (Petunia)

Class: Amino-acid biosynthesis

Sub-pathway: S-adenosyl-L-methionine from L-methionine
Step 1 of 1: S-adenosylmethionine synthase 1, gene SAM1, UniProt P48498, EC 2.5.1.6
  L-methionine + ATP + H2O = S-adenosyl-L-methionine + phosphate + diphosphate [RHEA:21080]
  Cofactors: Mn(2+), Mg(2+), Co(2+), K(+)
  Location: Cytoplasm
  Function: Catalyzes the formation of S-adenosylmethionine from methionine and ATP. The reaction comprises two steps that are both catalyzed by the same enzyme: formation of S-adenosylmethionine (AdoMet) and triphosphate, and subsequent hydrolysis of the triphosphate.
  Evidence for the pathway: by similarity
Step 1 of 1: S-adenosylmethionine synthase 2, gene SAM2, UniProt Q9SBQ5, EC 2.5.1.6
  L-methionine + ATP + H2O = S-adenosyl-L-methionine + phosphate + diphosphate [RHEA:21080]
  Cofactors: Mn(2+), Mg(2+), Co(2+), K(+)
  Location: Cytoplasm
  Evidence for the pathway: by similarity
Step 1 of 1: S-adenosylmethionine synthase 3, gene SAM3, UniProt Q9SBQ7, EC 2.5.1.6
  L-methionine + ATP + H2O = S-adenosyl-L-methionine + phosphate + diphosphate [RHEA:21080]
  Cofactors: Mn(2+), Mg(2+), Co(2+), K(+)
  Location: Cytoplasm
  Function: Catalyzes the formation of S-adenosylmethionine from methionine and ATP. The reaction comprises two steps that are both catalyzed by the same enzyme: formation of S-adenosylmethionine (AdoMet) and triphosphate, and subsequent hydrolysis of the triphosphate.
  Evidence for the pathway: by similarity
